GAL3ST4 (Homo sapiens): relations recorded in Comparative Toxicogenomics Database
This database curates links between chemicals and genes. Its gene-to-gene pairs are inferred by rule, often only because both genes are linked to the same chemical, so the cited papers may not show a direct effect.

GAL3ST4 is affected by Arsenic [PMID 25304211]; CGP 52608 [PMID 28238834]; Resveratrol [PMID 23557933]; S-(1,2-dichlorovinyl)-L-cysteine [PMID 35811015]; aflatoxin B1 [PMID 21632981]; aristolochic acid A [PMID 33212167]; benzo[a]pyrene [PMID 21632981, 22228805, 27901495]; bisphenol A [PMID 29275510, 31601247]; cadmium atom [PMID 35301059]; calcitriol [PMID 26485663]; doxorubicin [PMID 30031762]; fulvestrant [PMID 31601247]; lipopolysaccharide [PMID 35811015]; nickel sulfate [PMID 17382205]; paracetamol [PMID 22230336]; rotenone [PMID 29955902]; sulindac sulfide [PMID 16184548]; valproic acid [PMID 17963808, 25979313, 29154799, 37505509].
GAL3ST4 is in a complex with RORA.